# S100A9 (S100 calcium binding protein A9)

Organism: Homo sapiens
Source: OmniPath curated transcription factor targets

Targets, with the resources that list them (1):
- NFKB1 (nuclear factor kappa B subunit 1): KEGG
